Schematic presentation of autophagic pathways
The Autophagy Signaling Pathway: A Potential Multifunctional Therapeutic Target of Curcumin in Neurological and Neuromuscular Diseases. Lorena Perrone, et al. Nutrients. 2019 Aug;11(8):1881. PMC6723827, F1

Schematic presentation of autophagic pathways. (A) Macroautophagy. The key event in macroautophagy is the de novo formation of a new organelle called the autophagosome, which surrounds and sequesters either random portions of the cytoplasm or selectively targets individual cytosolic components. Initially, double-membraned cup-shaped structures, called phagophores or membrane isolation, engulf the cytosolic cargo. The expansion of the double membrane ends with the completion of the autophagosome that is trafficked by microtubules. The fusion of the autophagosome with the lysosome constitutes an autolysosome where the trapped cargo can be degraded. (B) Microautophagy. The cytosolic cargo (amino acids, lipids, sugar) is translocated into the lysosomes for degradation via direct invagination, protrusion, or septation of the lysosomal limiting membrane. (C) Chaperone mediated autophagy. It selects a defined pool of proteins that contains the KFERQ motif and delivers them to lysosomes via the chaperone HSC70 and cochaperones. The complex formed by HSC70 and the KFERQ-containing protein interacts with the lysosome-associated surface membrane protein type 2A (LAMP2A). Then, the KFERQ-containing protein unfolds and is transported across the lysosome membrane by a lysosome form of HSC70 (lys-HSC70), which resides inside the lysosome. GFAP, glial fibrillary acidic protein.

Possible Homo sapiens genes, matched automatically to the figure's text: HSPA8, GFAP
